Organism: Clostridium beijerincki NCIMB 8052
Source: RegPrecise 3
Regulator type: RNA regulatory element
Size: 1 genes in 1 operons
Method: comparative genomics reconstruction; positions are relative to the first gene's start codon

Regulated operons:
Operon argS
  Element: AAAATTCTAAGAAGA... at -459 (score 50.4); AAAAGATAATAATCT... at -338 (score 43.8)
  argS (Cbei_1019): Arginyl-tRNA synthetase (EC 6.1.1.19)

Regulon: T-box(Arg) regulon
Biological process: Amino acid metabolism
Effector: Arg-tRNA
Regulator family: RF00230
Regulog: T-box(Arg) - Clostridiaceae
